Curated chemical-gene interactions, Comparative Toxicogenomics Database
Organism: Homo sapiens

Effects on cell and tissue processes:
- [bisphenol F affects metabolic process] which affects the abundance of the compound, in Colon (PMID 34774955)

Compound: trehalose-6-phosphate (MeSH C082722)
